Pathway: IMP biosynthesis via de novo pathway
Organism: Edwardsiella ictaluri (strain 93-146)

Class: Purine metabolism

Sub-pathway: 5-amino-1-(5-phospho-D-ribosyl)imidazole-4-carboxamide from 5-amino-1-(5-phospho-D-ribosyl)imidazole-4-carboxylate
Step 1 of 2: Phosphoribosylaminoimidazole-succinocarboxamide synthase, gene purC (NT01EI_1202), UniProt C5B7A4, EC 6.3.2.6
  5-amino-1-(5-phospho-D-ribosyl)imidazole-4-carboxylate + L-aspartate + ATP = (2S)-2-[5-amino-1-(5-phospho-beta-D-ribosyl)imidazole-4-carboxamido]succinate + ADP + phosphate + 2 H(+) [RHEA:22628]
  Evidence for the pathway: by sequence model

Sub-pathway: N(2)-formyl-N(1)-(5-phospho-D-ribosyl)glycinamide from N(1)-(5-phospho-D-ribosyl)glycinamide (formate route)
Step 1 of 1: Formate-dependent phosphoribosylglycinamide formyltransferase, gene purT (NT01EI_1862), UniProt C5BGW0, EC 6.3.1.21
  N(1)-(5-phospho-beta-D-ribosyl)glycinamide + formate + ATP => N(2)-formyl-N(1)-(5-phospho-beta-D-ribosyl)glycinamide + ADP + phosphate + H(+) [RHEA:24829]
  Function: Involved in the de novo purine biosynthesis. Catalyzes the transfer of formate to 5-phospho-ribosyl-glycinamide (GAR), producing 5-phospho-ribosyl-N-formylglycinamide (FGAR). Formate is provided by PurU via hydrolysis of 10-formyl-tetrahydrofolate.
  Evidence for the pathway: by sequence model

Sub-pathway: 5-amino-1-(5-phospho-D-ribosyl)imidazole from N(2)-formyl-N(1)-(5-phospho-D-ribosyl)glycinamide
Step 2 of 2: Phosphoribosylformylglycinamidine cyclo-ligase, gene purM (NT01EI_1191), UniProt C5BHQ4, EC 6.3.3.1
  2-formamido-N(1)-(5-O-phospho-beta-D-ribosyl)acetamidine + ATP = 5-amino-1-(5-phospho-beta-D-ribosyl)imidazole + ADP + phosphate + H(+) [RHEA:23032]
  Location: Cytoplasm
  Evidence for the pathway: by sequence model
